SahR regulon
Marinobacter aqueolei, RegPrecise 3

Biological process: Methionine metabolism
Effector: S-adenosylhomocysteine
Regulator family: ArsR
Regulator locus tag: Maqu_3041
Regulog: SahR - Oceanospirillales/Alteromonadales
Regulator type: Transcription factor
Regulation mode: repressor
Size: 4 genes in 2 operons
Method: comparative genomics reconstruction; positions are relative to the first gene's start codon

Regulated operons:
- sahR. Site: ATATCAAAAAATTTTGATAT at -62 (score 7.1). Genes: sahR (Maqu_3041): Transcriptional regulator of methionine metabolism, ArsR family.
- metK-ahcY-metF. Site: ATATCAAAAACTTTTGATAT at -125 (score 6.8). Genes: metK (Maqu_3042): S-adenosylmethionine synthetase (EC 2.5.1.6); ahcY (Maqu_3043): Adenosylhomocysteinase (EC 3.3.1.1); metF (Maqu_3044): 5,10-methylenetetrahydrofolate reductase (EC 1.5.1.20).
